IRC14 (SGD:S000005661)
GO-CAM causal activity model. Organism: Saccharomyces cerevisiae S288C.

Annotated activities:
- IRC14 has no recorded molecular function [GO_REF:0000015]
- IRC14 acts in mitotic recombination [PMID 18085829]
- IRC14 acts in ascospore formation [PMID 12586695]
Other statements:
- IRC14 has no recorded location [GO_REF:0000015]